RHEA:35375: (beta-L-Ara4N)2-(Kdo)2-lipid A(in) + ATP + H2O = (beta-L-Ara4N)2-(Kdo)2-lipid A(out) + ADP + phosphate + H(+)

Left side:
- (beta-L-Ara4N)2-(Kdo)2-lipid A [(β-L-Ara4N)2-(KDO)2-lipid A(2−)] (inside): CHEBI:71399; formula C120H218N4O45P2, charge -2; SMILES CCCCCCCCCCCCCC(=O)O[C@H](CCCCCCCCCCC)CC(=O)O[C@@H]1[C@@H](NC(=O)C[C@@H](CCCCCCCCCCC)OC(=O)CCCCCCCCCCC)[C@H](OC[C@H]2O[C@H](OP(=O)([O-])O[C@H]3OC[C@H]([NH3+])[C@H](O)[C@H]3O)[C@H](NC(=O)C[C@H](O)CCCCCCCCCCC)[C@@H](OC(=O)C[C@H](O)CCCCCCCCCCC)[C@@H]2O)O[C@H](CO[C@]2(C(=O)[O-])C[C@@H](O[C@]3(C(=O)[O-])C[C@@H](O)[C@@H](O)[C@@H]([C@H](O)CO)O3)[C@@H](O)[C@@H]([C@H](O)CO)O2)[C@H]1OP(=O)([O-])O[C@H]1OC[C@H]([NH3+])[C@H](O)[C@H]1O
- ATP [ATP(4−)]: CHEBI:30616; formula C10H12N5O13P3, charge -4; SMILES Nc1ncnc2c1ncn2[C@@H]1O[C@H](COP(=O)([O-])OP(=O)([O-])OP(=O)([O-])[O-])[C@@H](O)[C@H]1O
- H2O [water]: CHEBI:15377; formula H2O, charge 0; SMILES O
Right side:
- (beta-L-Ara4N)2-(Kdo)2-lipid A [(β-L-Ara4N)2-(KDO)2-lipid A(2−)] (outside): CHEBI:71399; formula C120H218N4O45P2, charge -2; SMILES CCCCCCCCCCCCCC(=O)O[C@H](CCCCCCCCCCC)CC(=O)O[C@@H]1[C@@H](NC(=O)C[C@@H](CCCCCCCCCCC)OC(=O)CCCCCCCCCCC)[C@H](OC[C@H]2O[C@H](OP(=O)([O-])O[C@H]3OC[C@H]([NH3+])[C@H](O)[C@H]3O)[C@H](NC(=O)C[C@H](O)CCCCCCCCCCC)[C@@H](OC(=O)C[C@H](O)CCCCCCCCCCC)[C@@H]2O)O[C@H](CO[C@]2(C(=O)[O-])C[C@@H](O[C@]3(C(=O)[O-])C[C@@H](O)[C@@H](O)[C@@H]([C@H](O)CO)O3)[C@@H](O)[C@@H]([C@H](O)CO)O2)[C@H]1OP(=O)([O-])O[C@H]1OC[C@H]([NH3+])[C@H](O)[C@H]1O
- ADP [ADP(3−)]: CHEBI:456216; formula C10H12N5O10P2, charge -3; SMILES Nc1ncnc2c1ncn2[C@@H]1O[C@H](COP(=O)([O-])OP(=O)([O-])[O-])[C@@H](O)[C@H]1O
- phosphate [hydrogenphosphate]: CHEBI:43474; formula HO4P, charge -2; SMILES O=P([O-])([O-])O
- H(+) [hydron]: CHEBI:15378; formula H, charge 1; SMILES [H+]
Reaction SMILES (left to right): [H][C@]1([C@H](O)CO)O[C@@](O[C@@H]2C[C@](OC[C@H]3O[C@@H](OC[C@H]4O[C@H](OP(=O)([O-])O[C@H]5OC[C@H]([NH3+])[C@H](O)[C@H]5O)[C@H](NC(=O)C[C@H](O)CCCCCCCCCCC)[C@@H](OC(=O)C[C@H](O)CCCCCCCCCCC)[C@@H]4O)[C@H](NC(=O)C[C@@H](CCCCCCCCCCC)OC(=O)CCCCCCCCCCC)[C@@H](OC(=O)C[C@@H](CCCCCCCCCCC)OC(=O)CCCCCCCCCCCCC)[C@@H]3OP(=O)([O-])O[C@H]3OC[C@H]([NH3+])[C@H](O)[C@H]3O)(C(=O)[O-])O[C@]([H])([C@H](O)CO)[C@@H]2O)(C(=O)[O-])C[C@@H](O)[C@H]1O.NC1=NC=NC2=C1N=CN2[C@@H]1O[C@H](COP(=O)([O-])OP(=O)([O-])OP(=O)([O-])[O-])[C@@H](O)[C@H]1O.[H]O[H]>>[H][C@]1([C@H](O)CO)O[C@@](O[C@@H]2C[C@](OC[C@H]3O[C@@H](OC[C@H]4O[C@H](OP(=O)([O-])O[C@H]5OC[C@H]([NH3+])[C@H](O)[C@H]5O)[C@H](NC(=O)C[C@H](O)CCCCCCCCCCC)[C@@H](OC(=O)C[C@H](O)CCCCCCCCCCC)[C@@H]4O)[C@H](NC(=O)C[C@@H](CCCCCCCCCCC)OC(=O)CCCCCCCCCCC)[C@@H](OC(=O)C[C@@H](CCCCCCCCCCC)OC(=O)CCCCCCCCCCCCC)[C@@H]3OP(=O)([O-])O[C@H]3OC[C@H]([NH3+])[C@H](O)[C@H]3O)(C(=O)[O-])O[C@]([H])([C@H](O)CO)[C@@H]2O)(C(=O)[O-])C[C@@H](O)[C@H]1O.NC1=NC=NC2=C1N=CN2[C@@H]1O[C@H](COP(=O)([O-])OP(=O)([O-])[O-])[C@@H](O)[C@H]1O.O=P([O-])([O-])O.[H+]
Status: approved, transport across a membrane, chemically balanced.

Literature: PMID:19416651, PMID:17362200
